MNXR191359: RXN-11063.c

Reaction: dimethyl diselenide (MNXM11400) = Se-methyl-L-selenocysteine (MNXM2429)
Not balanced or not checked.

The same reaction in each source database:
- ModelSEED rxn21363 (RXN-11063.c): Se-Methylselenocysteine = dimethyl diselenide
